Curated chemical-gene interactions, Comparative Toxicogenomics Database
Organism: Mus musculus

The compound results in decreased expression of mRNA:
- Abca1, Tgm2 (PMID 25932594)

Interactions in context:
- the compound inhibits the reaction [Bexarotene results in increased expression of ABCA1 mRNA] (PMID 25932594)
- the compound inhibits the reaction [tributyltin results in increased expression of ABCA1 mRNA] (PMID 25932594)
- the compound inhibits the reaction [2,2-(2-chlorophenyl-4'-chlorophenyl)-1,1-dichloroethene results in increased activity of CASP3 protein] (PMID 26563996)
- the compound inhibits the reaction [Dichlorodiphenyl Dichloroethylene results in increased activity of CASP3 protein] (PMID 26563996)
- the compound inhibits the reaction [tributyltin results in increased expression of FABP4 mRNA] (PMID 25932594)
- NR4A1 affects the susceptibility to the compound (PMID 15450789)
- the compound inhibits the reaction [Bexarotene results in increased expression of TGM2 mRNA] (PMID 25932594)
- the compound inhibits the reaction [tributyltin results in increased expression of TGM2 mRNA] (PMID 25932594)

Effects on cell and tissue processes:
- the compound inhibits the reaction [Dichlorodiphenyl Dichloroethylene results in increased nuclear fragmentation involved in apoptotic nuclear change], in Hippocampus, Neurons, Cells, Cultured (PMID 26563996)
- the compound inhibits the reaction [Dichlorodiphenyl Dichloroethylene results in increased positive regulation of cell death], in Hippocampus, Neurons, Cells, Cultured (PMID 26563996)
- the compound inhibits the reaction [Vitamin A results in increased positive regulation of retinoic acid receptor signaling pathway], in Embryo, Mammalian, Fibroblasts, Cell Line (PMID 26820057)

Compound: diazepinylbenzoic acid (MeSH C438269)
